TIM-1 promotes proliferation and metastasis, and inhibits apoptosis, in cervical cancer through the PI3K/AKT/p53 pathway
TIM-1 promotes proliferation and metastasis, and inhibits apoptosis, in cervical cancer through the PI3K/AKT/p53 pathway. Liuyan Chen, et al. BMC Cancer. 2022;22:370. PMC8991826, F9

The diagram model showing that TIM-1 overexpression induces epithelial-mesenchymal transition; promotes cell proliferation, migration, and invasion; and inhibits cell apoptosis through the PI3K/AKT/p53 and PI3K/AKT/mTOR signaling pathways in cervical cancer. TIM-1, T-cell immunoglobulin mucin-1; EMT, epithelial-mesenchymal transition; MMP-2, matrix metalloproteinase 2; VEGF, vascular endothelial growth factor; HPV, human papillomavirus

Text mining of the figure suggests these Homo sapiens genes: MTOR, BAX, CDH2, CDH1, CCND1
Text mining of the figure suggests these Mus musculus genes: Mtor, Bax, Cdh2, Cdh1, Ccnd1
